A human signalling or metabolic network element (an asterisk marks a variant)

[Definition]
X -> JNK -> JUN

[Steps]
1) X activates JNK (MAPK8, MAPK9, MAPK10).
2) JNK activates JUN.

[Perturbants]
- K21854 (X)  X; HBV protein X

[Genes]
- MAPK8; mitogen-activated protein kinase 8 (GeneID 5599)
- MAPK9; mitogen-activated protein kinase 9 (GeneID 5601)
- MAPK10; mitogen-activated protein kinase 10 (GeneID 5602)
- JUN; Jun proto-oncogene, AP-1 transcription factor subunit (GeneID 3725)

The network described above: HBV HBx to JNK signaling pathway
KEGG network element N00543, Homo sapiens
Type: Pathogen

[Network maps]
- MAPK signaling (nt06526)
- Hepatocellular carcinoma (nt06263)
- Hepatitis B virus (HBV) (nt06162)

[Pathways]
- Hepatitis B (hsa05161)

[Diseases]
- Hepatocellular carcinoma (H00048)

[References]
- Panteva M et al. Hepatitis viruses and the MAPK pathway: is this a survival strategy? Virus Res 92:131-40 (2003) doi:10.1016/S0168-1702(02)00356-8
- Benn J et al. Hepatitis B virus HBx protein induces transcription factor AP-1 by activation of extracellular signal-regulated and c-Jun N-terminal mitogen-activated protein kinases. J Virol 70:4978-85 (1996) PMID:8764004
